glycerate dehydrogenase
Rhea reaction RHEA:17905

Enzyme classification: EC 1.1.1.29, glycerate dehydrogenase; EC 1.1.1.81, hydroxypyruvate reductase
Equation: (R)-glycerate + NAD(+) = 3-hydroxypyruvate + NADH + H(+)
Left side:
- (R)-glycerate [D-glycerate]: CHEBI:16659; formula C3H5O4, charge -1; SMILES O=C([O-])[C@H](O)CO
- NAD(+) [NAD(1−)]: CHEBI:57540; formula C21H26N7O14P2, charge -1; SMILES NC(=O)c1ccc[n+]([C@@H]2O[C@H](COP(=O)([O-])OP(=O)([O-])OC[C@H]3O[C@@H](n4cnc5c(N)ncnc54)[C@H](O)[C@@H]3O)[C@@H](O)[C@H]2O)c1
Right side:
- 3-hydroxypyruvate: CHEBI:17180; formula C3H3O4, charge -1; SMILES O=C([O-])C(=O)CO
- NADH [NADH(2−)]: CHEBI:57945; formula C21H27N7O14P2, charge -2; SMILES NC(=O)C1=CN([C@@H]2O[C@H](COP(=O)([O-])OP(=O)([O-])OC[C@H]3O[C@@H](n4cnc5c(N)ncnc54)[C@H](O)[C@@H]3O)[C@@H](O)[C@H]2O)C=CC1
- H(+) [hydron]: CHEBI:15378; formula H, charge 1; SMILES [H+]
Reaction SMILES (left to right): O=C([O-])[C@H](O)CO.NC(=O)C1=CC=C[N+]([C@@H]2O[C@H](COP(=O)([O-])OP(=O)([O-])OC[C@H]3O[C@@H](N4C=NC5=C4N=CN=C5N)[C@H](O)[C@@H]3O)[C@@H](O)[C@H]2O)=C1>>O=C([O-])C(=O)CO.NC(=O)C1=CN([C@@H]2O[C@H](COP(=O)([O-])OP(=O)([O-])OC[C@H]3O[C@@H](N4C=NC5=C4N=CN=C5N)[C@H](O)[C@@H]3O)[C@@H](O)[C@H]2O)C=CC1.[H+]
Status: approved, chemically balanced.
Gene Ontology function: GO:0008465 hydroxypyruvate reductase (NADH) activity
Cross-references: MetaCyc GLYCERATE-DEHYDROGENASE-RXN; MetaCyc HYDROXYPYRUVATE-REDUCTASE-RXN; KEGG R01388
Specific form of: glycerate + NAD(+) = 3-hydroxypyruvate + NADH + H(+) (RHEA:81639)

Enzymes curated in Swiss-Prot (123 proteins, 75 organisms):
- Arabidopsis thaliana (Mouse-ear cress): HPR, Glycerate dehydrogenase HPR, peroxisomal (Q9C9W5; experimental; PMID:18952776, PMID:19529821); HPR2, Glyoxylate/hydroxypyruvate reductase A HPR2 (Q9CA90; experimental; PMID:18952776)
- Blautia hydrogenotrophica (strain DSM 10507 / JCM 14656 / S5a33) (Ruminococcus hydrogenotrophicus): hpr, Hydroxypyruvate reductase (C0CMQ8; experimental; PMID:29867142)
- Escherichia coli (strain K12): ghrB, Glyoxylate/hydroxypyruvate reductase B (P37666; experimental; PMID:11237876); ghrA, Glyoxylate/hydroxypyruvate reductase A (P75913; experimental; PMID:11237876)
- Homo sapiens (Human): GRHPR, Glyoxylate reductase/hydroxypyruvate reductase (Q9UBQ7; experimental; PMID:10484776)
- Pediococcus acidilactici: ldhD, D-lactate/D-glycerate dehydrogenase (Q59642; experimental; PMID:7539419)
- Saccharomyces cerevisiae (strain ATCC 204508 / S288c) (Baker's yeast): GOR1, Glyoxylate reductase 1 (P53839; physiological direction right-to-left; experimental; PMID:17173333)
- Thermotoga maritima (strain ATCC 43589 / DSM 3109 / JCM 10099 / NBRC 100826 / MSB8): TM_1401, Hydroxypyruvate reductase (Q9X1C1; experimental; PMID:18156253)
- Citrobacter koseri (strain ATCC BAA-895 / CDC 4225-83 / SGSC4696): ghrA, Glyoxylate/hydroxypyruvate reductase A (A8AI49; by sequence model); ghrB, Glyoxylate/hydroxypyruvate reductase B (A8ARD9; by sequence model)
- Cronobacter sakazakii (strain ATCC BAA-894) (Enterobacter sakazakii): ghrA, Glyoxylate/hydroxypyruvate reductase A (A7MFZ8; by sequence model); ghrB, Glyoxylate/hydroxypyruvate reductase B (A7MKR1; by sequence model)
- Cucumis sativus (Cucumber): HPR-A, Glycerate dehydrogenase (P13443)
- Enterobacter agglomerans (Erwinia herbicola) (Pantoea agglomerans): tkrA, Glyoxylate/hydroxypyruvate reductase B (P58000)
- Enterobacter sp. (strain 638): ghrB, Glyoxylate/hydroxypyruvate reductase B (A4W577; by sequence model); ghrA, Glyoxylate/hydroxypyruvate reductase A (A4W948; by sequence model)
- Erwinia tasmaniensis (strain DSM 17950 / CFBP 7177 / CIP 109463 / NCPPB 4357 / Et1/99): ghrB, Glyoxylate/hydroxypyruvate reductase B (B2VCD1; by sequence model)
- Escherichia coli (strain 55989 / EAEC): ghrB, Glyoxylate/hydroxypyruvate reductase B (B7L6W9; by sequence model); ghrA, Glyoxylate/hydroxypyruvate reductase A (B7LFE3; by sequence model)
- Escherichia coli (strain ATCC 8739 / DSM 1576 / NBRC 3972 / NCIMB 8545 / WDCM 00012 / Crooks): ghrA, Glyoxylate/hydroxypyruvate reductase A (B1IV68; by sequence model); ghrB, Glyoxylate/hydroxypyruvate reductase B (B1IZP1; by sequence model)
- Escherichia coli (strain K12 / DH10B): ghrB, Glyoxylate/hydroxypyruvate reductase B (B1X8G8; by sequence model); ghrA, Glyoxylate/hydroxypyruvate reductase A (B1X9E7; by sequence model)
- Escherichia coli (strain K12 / MC4100 / BW2952): ghrA, Glyoxylate/hydroxypyruvate reductase A (C4ZRX4; by sequence model); ghrB, Glyoxylate/hydroxypyruvate reductase B (C4ZXE2; by sequence model)
- Escherichia coli (strain SE11): ghrB, Glyoxylate/hydroxypyruvate reductase B (B6I3C3; by sequence model); ghrA, Glyoxylate/hydroxypyruvate reductase A (B6I9A9; by sequence model)
- Escherichia coli (strain SMS-3-5 / SECEC): ghrA, Glyoxylate/hydroxypyruvate reductase A (B1LIY1; by sequence model); ghrB, Glyoxylate/hydroxypyruvate reductase B (B1LJB3; by sequence model)
- Escherichia coli (strain UTI89 / UPEC): ghrB, Glyoxylate/hydroxypyruvate reductase B (Q1R543; by sequence model); ghrA, Glyoxylate/hydroxypyruvate reductase A (Q1RDC8; by sequence model)
- Escherichia coli O127:H6 (strain E2348/69 / EPEC): ghrB, Glyoxylate/hydroxypyruvate reductase B (B7ULB4; by sequence model); ghrA, Glyoxylate/hydroxypyruvate reductase A (B7UP47; by sequence model)
- Escherichia coli O139:H28 (strain E24377A / ETEC): ghrB, Glyoxylate/hydroxypyruvate reductase B (A7ZTA0; by sequence model)
- Escherichia coli O157:H7: tkrA, Glyoxylate/hydroxypyruvate reductase B (P58220); ghrA, Glyoxylate/hydroxypyruvate reductase A (Q8X9K1; by sequence model)
- Escherichia coli O157:H7 (strain EC4115 / EHEC): ghrB, Glyoxylate/hydroxypyruvate reductase B (B5YVK6; by sequence model); ghrA, Glyoxylate/hydroxypyruvate reductase A (B5YVQ3; by sequence model)
- Escherichia coli O17:K52:H18 (strain UMN026 / ExPEC): ghrA, Glyoxylate/hydroxypyruvate reductase A (B7N3I0; by sequence model); ghrB, Glyoxylate/hydroxypyruvate reductase B (B7NEK6; by sequence model)
- Escherichia coli O1:K1 / APEC: ghrA, Glyoxylate/hydroxypyruvate reductase A (A1A9T1; by sequence model); ghrB, Glyoxylate/hydroxypyruvate reductase B (A1AH96; by sequence model)
- Escherichia coli O45:K1 (strain S88 / ExPEC): ghrB, Glyoxylate/hydroxypyruvate reductase B (B7MER0; by sequence model); ghrA, Glyoxylate/hydroxypyruvate reductase A (B7MIH3; by sequence model)
- Escherichia coli O6:H1 (strain CFT073 / ATCC 700928 / UPEC): ghrB, Glyoxylate/hydroxypyruvate reductase B (Q8FCF1; by sequence model); ghrA, Glyoxylate/hydroxypyruvate reductase A (Q8FIT1; by sequence model)
- Escherichia coli O6:K15:H31 (strain 536 / UPEC): ghrB, Glyoxylate/hydroxypyruvate reductase B (Q0TBP9; by sequence model); ghrA, Glyoxylate/hydroxypyruvate reductase A (Q0TJ41; by sequence model)
- Escherichia coli O7:K1 (strain IAI39 / ExPEC): ghrA, Glyoxylate/hydroxypyruvate reductase A (B7NLA1; by sequence model); ghrB, Glyoxylate/hydroxypyruvate reductase B (B7NP49; by sequence model)
- Escherichia coli O8 (strain IAI1): ghrB, Glyoxylate/hydroxypyruvate reductase B (B7M3H6; by sequence model); ghrA, Glyoxylate/hydroxypyruvate reductase A (B7M907; by sequence model)
- Escherichia coli O81 (strain ED1a): ghrA, Glyoxylate/hydroxypyruvate reductase A (B7MTG4; by sequence model); ghrB, Glyoxylate/hydroxypyruvate reductase B (B7N1K7; by sequence model)
- Escherichia coli O9:H4 (strain HS): ghrA, Glyoxylate/hydroxypyruvate reductase A (A7ZYY6; by sequence model); ghrB, Glyoxylate/hydroxypyruvate reductase B (A8A609; by sequence model)
- Escherichia fergusonii (strain ATCC 35469 / DSM 13698 / CCUG 18766 / IAM 14443 / JCM 21226 / LMG 7866 / NBRC 102419 / NCTC 12128 / CDC 0568-73): ghrA, Glyoxylate/hydroxypyruvate reductase A (B7LTA2; by sequence model); ghrB, Glyoxylate/hydroxypyruvate reductase B (B7LTG7; by sequence model)
- Gillisella vitis (Agrobacterium vitis): ttuD, Putative hydroxypyruvate reductase (P70788); ttuD, Putative hydroxypyruvate reductase (Q44472)
- Hyphomicrobium methylovorum: Glycerate dehydrogenase (P36234)
- Klebsiella pneumoniae subsp. pneumoniae (strain ATCC 700721 / MGH 78578): ghrA, Glyoxylate/hydroxypyruvate reductase A (A6T7B8; by sequence model); ghrB, Glyoxylate/hydroxypyruvate reductase B (A6TFG7; by sequence model)
- Klebsiella variicola (strain 342) (Klebsiella pneumoniae): ghrB, Glyoxylate/hydroxypyruvate reductase B (B5XMZ4; by sequence model); ghrA, Glyoxylate/hydroxypyruvate reductase A (B5XXL3; by sequence model)
- Methylorubrum extorquens (strain ATCC 14718 / DSM 1338 / JCM 2805 / NCIMB 9133 / AM1) (Methylobacterium extorquens): hprA, Glycerate dehydrogenase (Q59516)
- Mus musculus (Mouse): Grhpr, Glyoxylate reductase/hydroxypyruvate reductase (Q91Z53)
- Pectobacterium atrosepticum (strain SCRI 1043 / ATCC BAA-672) (Erwinia carotovora subsp. atroseptica): ghrB, Glyoxylate/hydroxypyruvate reductase B (Q6DB24; by sequence model)
- Pectobacterium carotovorum subsp. carotovorum (strain PC1): ghrB, Glyoxylate/hydroxypyruvate reductase B (C6DJ88; by sequence model)
- Photorhabdus laumondii subsp. laumondii (strain DSM 15139 / CIP 105565 / TT01) (Photorhabdus luminescens subsp. laumondii): ghrA, Glyoxylate/hydroxypyruvate reductase A (Q7N571; by sequence model)
- Salmonella agona (strain SL483): ghrB, Glyoxylate/hydroxypyruvate reductase B (B5EX58; by sequence model); ghrA, Glyoxylate/hydroxypyruvate reductase A (B5F974; by sequence model)
- Salmonella arizonae (strain ATCC BAA-731 / CDC346-86 / RSK2980): ghrA, Glyoxylate/hydroxypyruvate reductase A (A9MH27; by sequence model)
- Salmonella choleraesuis (strain SC-B67): ghrB, Glyoxylate/hydroxypyruvate reductase B (Q57IH8; by sequence model); ghrA, Glyoxylate/hydroxypyruvate reductase A (Q57QM2; by sequence model)
- Salmonella dublin (strain CT_02021853): ghrA, Glyoxylate/hydroxypyruvate reductase A (B5FL30; by sequence model); ghrB, Glyoxylate/hydroxypyruvate reductase B (B5FLC2; by sequence model)
- Salmonella enteritidis PT4 (strain P125109): ghrA, Glyoxylate/hydroxypyruvate reductase A (B5QY30; by sequence model); ghrB, Glyoxylate/hydroxypyruvate reductase B (B5R4N3; by sequence model)
- Salmonella gallinarum (strain 287/91 / NCTC 13346): ghrA, Glyoxylate/hydroxypyruvate reductase A (B5RBG3; by sequence model); ghrB, Glyoxylate/hydroxypyruvate reductase B (B5RGN1; by sequence model)
- Salmonella heidelberg (strain SL476): ghrB, Glyoxylate/hydroxypyruvate reductase B (B4T938; by sequence model); ghrA, Glyoxylate/hydroxypyruvate reductase A (B4TEQ6; by sequence model)
- Salmonella newport (strain SL254): ghrB, Glyoxylate/hydroxypyruvate reductase B (B4SWJ5; by sequence model); ghrA, Glyoxylate/hydroxypyruvate reductase A (B4T2W6; by sequence model)
- Salmonella paratyphi A (strain AKU_12601): ghrA, Glyoxylate/hydroxypyruvate reductase A (B5BBF3; by sequence model); ghrB, Glyoxylate/hydroxypyruvate reductase B (B5BHT3; by sequence model)
- Salmonella paratyphi A (strain ATCC 9150 / SARB42): ghrA, Glyoxylate/hydroxypyruvate reductase A (Q5PGZ3; by sequence model); ghrB, Glyoxylate/hydroxypyruvate reductase B (Q5PLL9; by sequence model)
- Salmonella paratyphi B (strain ATCC BAA-1250 / SPB7): ghrB, Glyoxylate/hydroxypyruvate reductase B (A9MUT4; by sequence model); ghrA, Glyoxylate/hydroxypyruvate reductase A (A9N5T3; by sequence model)
- Salmonella paratyphi C (strain RKS4594): ghrB, Glyoxylate/hydroxypyruvate reductase B (C0Q1A7; by sequence model); ghrA, Glyoxylate/hydroxypyruvate reductase A (C0Q872; by sequence model)
- Salmonella schwarzengrund (strain CVM19633): ghrA, Glyoxylate/hydroxypyruvate reductase A (B4TSP5; by sequence model); ghrB, Glyoxylate/hydroxypyruvate reductase B (B4TZ41; by sequence model)
- Salmonella typhi: ghrB, Glyoxylate/hydroxypyruvate reductase B (Q8Z2A8; by sequence model); ghrA, Glyoxylate/hydroxypyruvate reductase A (Q8Z7M6; by sequence model)
- Salmonella typhimurium (strain LT2 / SGSC1412 / ATCC 700720): ghrB, Glyoxylate/hydroxypyruvate reductase B (Q8ZLA1; by sequence model); ghrA, Glyoxylate/hydroxypyruvate reductase A (Q8ZQ30; by sequence model)
- Serratia proteamaculans (strain 568): ghrB, Glyoxylate/hydroxypyruvate reductase B (A8G7S7; by sequence model); ghrA, Glyoxylate/hydroxypyruvate reductase A (A8GD46; by sequence model)
- Shigella boydii serotype 18 (strain CDC 3083-94 / BS512): ghrA, Glyoxylate/hydroxypyruvate reductase A (B2TTN6; by sequence model); ghrB, Glyoxylate/hydroxypyruvate reductase B (B2U573; by sequence model)
- Shigella boydii serotype 4 (strain Sb227): ghrB, Glyoxylate/hydroxypyruvate reductase B (Q31V71; by sequence model); ghrA, Glyoxylate/hydroxypyruvate reductase A (Q31Z89; by sequence model)
- Shigella dysenteriae serotype 1 (strain Sd197): ghrB, Glyoxylate/hydroxypyruvate reductase B (Q328L4; by sequence model); ghrA, Glyoxylate/hydroxypyruvate reductase A (Q32HN5; by sequence model)
- Shigella flexneri: ghrB, Glyoxylate/hydroxypyruvate reductase B (Q83PR3; by sequence model)
- Shigella flexneri serotype 5b (strain 8401): ghrB, Glyoxylate/hydroxypyruvate reductase B (Q0SZE5; by sequence model)
- Shigella sonnei (strain Ss046): ghrB, Glyoxylate/hydroxypyruvate reductase B (Q3YVT5; by sequence model); ghrA, Glyoxylate/hydroxypyruvate reductase A (Q3Z393; by sequence model)
- Yersinia enterocolitica serotype O:8 / biotype 1B (strain NCTC 13174 / 8081): ghrA, Glyoxylate/hydroxypyruvate reductase A (A1JRR3; by sequence model); ghrB, Glyoxylate/hydroxypyruvate reductase B (A1JT62; by sequence model)
- Yersinia pestis: ghrB, Glyoxylate/hydroxypyruvate reductase B (Q0W9V5; by sequence model)
- Yersinia pestis (strain Pestoides F): ghrB, Glyoxylate/hydroxypyruvate reductase B (A4TGN1; by sequence model)
- Yersinia pestis bv. Antiqua (strain Angola): ghrB, Glyoxylate/hydroxypyruvate reductase B (A9R4G6; by sequence model)
- Yersinia pestis bv. Antiqua (strain Antiqua): ghrB, Glyoxylate/hydroxypyruvate reductase B (Q1C3K4; by sequence model)
- Yersinia pestis bv. Antiqua (strain Nepal516): ghrB, Glyoxylate/hydroxypyruvate reductase B (Q1CD80; by sequence model)
- Yersinia pseudotuberculosis serotype I (strain IP32953): ghrB, Glyoxylate/hydroxypyruvate reductase B (Q663W4; by sequence model)
- Yersinia pseudotuberculosis serotype IB (strain PB1/+): ghrB, Glyoxylate/hydroxypyruvate reductase B (B2K7F1; by sequence model)
- Yersinia pseudotuberculosis serotype O:1b (strain IP 31758): ghrB, Glyoxylate/hydroxypyruvate reductase B (A7FPA2; by sequence model)
- Yersinia pseudotuberculosis serotype O:3 (strain YPIII): ghrB, Glyoxylate/hydroxypyruvate reductase B (B1JH01; by sequence model)

Literature: PMID:2114287, PMID:8120891, PMID:18952776, PMID:19529821
